# Agtr1a
Organism: Mus musculus
Protein name: Type-1 angiotensin II receptor A

Receptors in cell-cell communication lists:
Hras (GTPase HRas): listed by OmniPath ligrecextra; PMID 8753867